Selenocompound metabolism in Rhodotorula toruloides
Subsystem of rhto, a genome-scale metabolic model of Rhodotorula toruloides. It holds 11 reactions and 11 genes.

reaction | equation | compartment | EC | gene rule | PMID
r_0730: methionyl-tRNA synthetase | ATP + L-methionine + tRNA(Met) => AMP + diphosphate + Met-tRNA(Met) | mitochondrion | 6.1.1.10 | RHTO_03139 | -
r_1025: sulfate adenylyltransferase | ATP + H+ + sulphate => 5'-adenylyl sulfate + diphosphate | cytoplasm | 2.7.7.4 | RHTO_04408 | -
r_1038: thioredoxin reductase (NADPH) | H+ + NADPH + TRX1 disulphide => NADP(+) + TRX1 | cytoplasm | 1.8.1.9 | (RHTO_06693 and RHTO_03771) or RHTO_06693 | -
r_1039: thioredoxin reductase (NADPH) | H+ + NADPH + TRX1 disulphide => NADP(+) + TRX1 | mitochondrion | 1.8.1.7, 1.8.1.9 | (RHTO_05321 and RHTO_06693) or (RHTO_05321 and RHTO_03104) | -
r_0085: 5-methyltetrahydropteroyltriglutamate-homocysteine S-methyltransferase | 5-methyltetrahydropteroyltri-L-glutamic acid + L-homocysteine => L-methionine + tetrahydropteroyltri-L-glutamic acid | cytoplasm | 2.1.1.14 | RHTO_07691 | -
r_0729: methionyl-tRNA synthetase | ATP + L-methionine + tRNA(Met) => AMP + diphosphate + Met-tRNA(Met) | cytoplasm | 6.1.1.10 | RHTO_06168 | -
r_0308: cystathionine b-lyase | H2O + L-cystathionine => ammonium + L-homocysteine + pyruvate | cytoplasm | 4.4.1.8 | RHTO_02122 | -
r_0727: methionine synthase | 5-methyltetrahydrofolate + L-homocysteine => H+ + L-methionine + THF | cytoplasm | 2.1.1.14 | RHTO_07691 | -
r_0310: cystathionine g-lyase | H2O + L-cystathionine => 2-oxobutanoate + ammonium + L-cysteine | cytoplasm | 4.4.1.1 | RHTO_01498 or RHTO_02122 | -
r_0311: cystathionine gamma-synthase | L-cysteine + O-acetyl-L-homoserine => acetate + H+ + L-cystathionine | cytoplasm | 2.5.1.48 | RHTO_00815 | -
r_0815: O-succinylhomoserine lyase (L-cysteine) | L-cysteine + O-succinyl-L-homoserine <=> H+ + L-cystathionine + succinate | cytoplasm | 4.4.1.1 | RHTO_00815 or RHTO_01498 or RHTO_02122 | -